Text mining of the figure suggests these Homo sapiens genes: TNF, LTBR, CD40, RELA, RELB

Caption: Activation of NF-κB can occur by classical or alternative pathway. Classical pathway involves the activation of IKKβ leading to phosphorylation and degradation of IκBs. The alternative pathway involves IKKα and leads to the phosphorylation of processing of p100, generating p52:relB heterodimers. NIK, NF-κB-inducing kinase; Ub, ubiquitin; MEKK3, mitogen-activated protein kinase kinase kinase 3.
Paper: Nuclear Factor-kappa B Signaling in Skeletal Muscle Atrophy. Hong Li, et al. J Mol Med (Berl). ;86(10):1113-1126. PMC2597184, F2
Pathway figure: Nuclear Factor-kappa B Signaling in Skeletal Muscle Atrophy
